Curated chemical-gene interactions, Comparative Toxicogenomics Database
Organism: Homo sapiens

The compound results in increased expression of protein:
- CLDN5, OCLN (PMID 22442067)

The compound results in increased phosphorylation of protein:
- MAPK1, MAPK3 (PMID 26467187)

Interactions in context:
- the compound inhibits the reaction [CpG ODN 2216 results in increased phosphorylation of AKT1 protein] (PMID 30807757)
- the compound inhibits the reaction [lipopolysaccharide, Escherichia coli O111 B4 results in increased secretion of ANGPT1 protein] (PMID 26467187)
- the compound inhibits the reaction [lipopolysaccharide, Escherichia coli O111 B4 results in increased secretion of ANGPT2 protein] (PMID 26467187)
- the compound promotes the reaction [CNR2 protein affects the localization of ARRB2 protein] (PMID 31024316)
- the compound promotes the reaction [CNR2 protein results in increased phosphorylation of MAP3K7 protein modified form] (PMID 30943136)
- the compound promotes the reaction [IL1B protein results in increased expression of F3 protein] (PMID 27556861)
- the compound inhibits the reaction [CpG ODN 2216 results in increased expression of IFNA protein] (PMID 30807757)
- the compound inhibits the reaction [CpG ODN 2216 results in increased phosphorylation of IKBKG protein] (PMID 30807757)
- the compound promotes the reaction [IL1B protein results in increased expression of PTGS2 protein] (PMID 30943136)
- the compound promotes the reaction [IL1B protein results in increased secretion of IL6 protein] (PMID 30943136)
- the compound inhibits the reaction [CpG ODN 2216 results in increased phosphorylation of IRF7 protein] (PMID 30807757)
- the compound inhibits the reaction [CpG ODN 2216 results in increased phosphorylation of RELA protein] (PMID 30807757)
- the compound inhibits the reaction [CpG ODN 2216 results in increased phosphorylation of TBK1 protein] (PMID 30807757)
- the compound inhibits the reaction [CpG ODN 2216 results in increased expression of TNF protein] (PMID 30807757)
- the compound inhibits the reaction [lipopolysaccharide, Escherichia coli O111 B4 results in increased secretion of VEGFA protein] (PMID 26467187)
- iodopravadoline inhibits the reaction [the compound inhibits the reaction [lipopolysaccharide, Escherichia coli O111 B4 results in increased secretion of VEGFA protein]] (PMID 26467187)
- the compound inhibits the reaction [lipopolysaccharide, Escherichia coli O111 B4 results in increased secretion of VEGFC protein] (PMID 26467187)
- iodopravadoline inhibits the reaction [the compound inhibits the reaction [lipopolysaccharide, Escherichia coli O111 B4 results in increased secretion of VEGFC protein]] (PMID 26467187)

Effects on cell and tissue processes:
- the compound affects actin cytoskeleton organization, in Brain, Cell Line, Tumor (PMID 30753211)
- [iodopravadoline co-treated with the compound] results in increased cell motility, in Brain, Cell Line, Tumor (PMID 30753211)
- the compound inhibits the reaction [TNF protein results in increased leukocyte adhesion to vascular endothelial cell], in Brain, Microvessels, Endothelial Cells, Cells, Cultured (PMID 22442067)
- the compound affects reactive oxygen species metabolic process, in Lung, Macrophages, Cells, Cultured (PMID 26467187)
- [the compound affects reactive oxygen species metabolic process] which results in increased abundance of Reactive Oxygen Species, in Lung, Macrophages, Cells, Cultured (PMID 26467187)
- iodopravadoline inhibits the reaction [[the compound affects reactive oxygen species metabolic process] which results in increased abundance of Reactive Oxygen Species], in Lung, Macrophages, Cells, Cultured (PMID 26467187)
- the compound inhibits the reaction [[TNF protein affects regulation of membrane permeability] which results in increased transepithelial transport], in Lung, Epithelial Cells, Cell Line, Tumor (PMID 27641813)

Compound: 1,1-dimethylbutyl-1-deoxy-Delta(9)-THC (MeSH C432747)
